Proposed model of metformin‐induced activation of the Hippo pathway in drug‐sensitive and drug‐resistant breast cancer cells
Metformin suppresses proliferation and invasion of drug‐resistant breast cancer cells by activation of the Hippo pathway. Jie Liu, et al. J Cell Mol Med. 2020 May;24(10):5786-5796. PMC7214175, F7

Proposed model of metformin‐induced activation of the Hippo pathway in drug‐sensitive and drug‐resistant breast cancer cells. A, In drug‐sensitive cancer cells (MCF7), MET activates the Hippo pathway by increasing the expression KIBRA and FRMD6, which increases the phosphorylation of YAP and prevents its translocation and binding to TEAD in the nucleus. B, In drug‐resistant cancer cells (LCC2 and MCF7/TAX), MET activates the Hippo pathway by increasing the expression and plasma membrane localization of SCRIB, which increases the phosphorylation of YAP and prevents its translocation and binding to TEAD in the nucleus

Automatic matches of the figure's words to Homo sapiens gene names (unchecked): FRMD6, NF2, SCRIB
Automatic matches of the figure's words to Mus musculus gene names (unchecked): Frmd6, Nf2, Ad, Scrib
